Complement system and therapeutic targets in bacterial meningitis
Targeting the complement system in bacterial meningitis. Diederik L H Koelman, et al. Brain. 2019 Nov;142(11):3325-3337. PMC6821383, F1

Complement system and therapeutic targets in bacterial meningitis. The complement system is activated via multiple pathways: the classical pathway, the lectin pathway, and the alternative pathway. The classical pathway starts with binding of C1q to immune complexes such as non-specific IgM that binds to the pneumococcal C polysaccharide. The lectin pathway is activated through direct binding of collectins, such as mannose-binding lectin (MBL) and ficolins, to sugars on the bacterial surface. This results in the binding with the corresponding serine proteases [C1r and C1s, and MBL-associated serine proteases (MASP), respectively], to form complexes that facilitate cleavage of C2 and C4. This forms C3-convertase (C4bC2b), which catalyses the conversion of C3 to C3a and C3b. The alternative pathway is activated when C3b, either produced due to spontaneous hydrolysis or initiating pathway activation, binds to a microbe. This allows C3b to bind with factor B. Subsequently, factor B is cleaved into Ba and Bb by factor D. Bb remains bound to C3 and forms a complex (C3bBb). The serum protein properdin binds this complex to make it more stable. C3bBb(P) acts as another C3-convertase further promoting C3 conversion, thus amplifying complement system activation. There are several natural inhibitors of the alternative pathway including complement receptor 1, factor H and complement protease complement factor I. C3b is an opsonin that facilitates phagocytosis. When C3b binds with the C4b2b complex or to a C3bBb complex, it forms C5 convertase (C4b2b3b and C3bBb3b respectively). Because of the catalysing activity of C5 convertase, C5 is cleaved to C5a and C5b. C5b is the first complement component of the MAC complex. Simplified, C5b consecutively binds C6, C7, C8, which induced the binding and subsequent polymerization of 10 to 16 C9 molecules, creating the pore-forming structure known as the MAC. The pores formed by the MAC complex enable molecules to diffuse freely in and out of the cell. If enough pores form, the cell will no longer be viable. C3a and C5a are anaphylatoxins that are produced during complement system activation both in order of production (from early to late) as in order of potency (from weak to active). Anaphylatoxins upregulate the inflammatory response by binding to its specific receptor C5aR, which are mainly expressed by immune cells, and result in increased blood–CSF barrier permeability and the accumulation of polymorphonuclear leucocytes in the CSF. Various complement therapeutics are available targeting C1s [TNNNT009 (True North), C1q (ANX005 (Annexon)], MASP-2 and 3 [OMS-721 and OMS906, respectively (Omeros)], C2 [PRO-02 (Prothix/Broteio)], C3b [H17 (Elusys); S77 (Genentech), factor B (bikaciomab (Novelmed)], factor D [lampalizumab (Genentech); ACH-4471 (Achillion)], properdin [CLG561 (Novartis)], C3 [compstatin family: AMY-101 (Amyndas), APL-1 and APL-2 (Apellis)], C5 [soliris/eculizumab (Alexion); ALXN1210 (Alexion); tesidolumab/LFG316 (Novartins/Morphosys); SKY59/ RO7112689 (Chugai and Roche); REGN3918 (Regeneron); ABP 959 (Amgen); Coversin (Akari); Zilucoplan/RA101495 (Ra Pharma); Zimura (Ophtotech); ALN-CC5 (Alnylam)], C5a [IFX-1 (InflaRx); ALXN1007 (Alexion)], and C5aR [Avacopan/CCX168 (Chemocentryx); IPH5401 (Innate Pharma)].

Possible Homo sapiens genes, matched automatically to the figure's text: C3, C5, C6, C2, CP, C7, C4B, C9, C4A
